Organism: Homo sapiens

Receptors in cell-cell communication lists:
LILRB4 (Leukocyte immunoglobulin-like receptor subfamily B member 4): listed by CellChatDB v2, CellPhoneDB v5, ConnectomeDB2025, ICELLNET v2; [this ligand] signalling; cell-cell contact; receptor-receptor; HLA recognition; PMID 19283782
[this ligand] (Leukocyte-associated immunoglobulin-like receptor 1): listed by ICELLNET v2; PMID 35922511

Ligand: LAIR1
Protein name: Leukocyte-associated immunoglobulin-like receptor 1